Curated chemical-gene interactions, Comparative Toxicogenomics Database
Organism: Mus musculus

Effects on cell and tissue processes:
- the compound results in increased ovulation, in Ovary (PMID 37863343)

Compound: PMSG-HCG (MeSH C036835)
